decanoic acid
Danio rerio, Comparative Toxicogenomics Database, MeSH C031071

Effects on cell and tissue processes:
- [Arsenic affects fatty acid metabolic process] which results in increased abundance of decanoic acid, in Intestines (PMID 39603049)
- [Polystyrenes results in increased abundance of Microplastics analog] inhibits the reaction [[Arsenic affects fatty acid metabolic process] which results in increased abundance of decanoic acid], in Intestines (PMID 39603049)
- [[chromic chloride results in increased abundance of Chromium] which affects lipid metabolic process] which results in increased abundance of decanoic acid, in Embryo, Nonmammalian (PMID 36727205)
- [[Potassium Dichromate results in increased abundance of Chromium] which affects lipid metabolic process] which results in increased abundance of decanoic acid, in Embryo, Nonmammalian (PMID 36727205)
